carotenoid biosynthetic gene cluster from Enterobacteriaceae bacterium DC413 (MIBiG BGC0000642)

Organism: Enterobacteriaceae bacterium DC413 (NCBI taxon 338907)
Biosynthetic class: terpene
Locus: DQ090836.1
Annotation: completeness unknown, quality questionable.

Compounds
- carotenoid: C46H90O6, 738.6737 Da; SMILES C[C@H](CCCCC(C)CCC[C@@H](C)CCCC(C)CCC=C(C)C)CCC[C@H](C)CCC[C@H](C)CCCC(C)(C)O[C@@H]1[C@@H]([C@H]([C@@H]([C@H](O1)CO)O)O)O; database ids pubchem:446841

Genes, in cluster order
- crtE (AAZ73145.1): geranylgeranyl pyrophosphate synthase. predicted role: biosynthetic, additional
- idi (AAZ73146.1): isopentenyl pyrophosphate isomerase
- crtX (AAZ73147.1): zeaxanthin glucosyl transferase. predicted role: biosynthetic, additional; domains MGT
- crtY (AAZ73148.1): lycopene cyclase. predicted role: biosynthetic; domains Lycopene_cycl
- crtI (AAZ73149.1): phytoene desaturase. predicted role: biosynthetic, additional
- crtB (AAZ73150.1): phytoene synthase. predicted role: biosynthetic; domains phytoene_synt
- crtZ (AAZ73151.1): beta-carotene hydroxylase

References: PMID 16332796